Gram-negative bacteria and their lipopolysaccharides in Alzheimer’s disease: pathologic roles and therapeutic implications
Gram-negative bacteria and their lipopolysaccharides in Alzheimer’s disease: pathologic roles and therapeutic implications. Hyeon soo Kim, et al. Transl Neurodegener. 2021;10:49. PMC8650380, F4

Pathogenic mechanisms of lipopolysaccharides (LPS) in Alzheimer’s disease. LPS is a characteristic component in the cell wall of gram-negative bacteria and plays a key role in triggering inflammatory response and initiating and promoting AD pathology. LPS promotes the production of Aβ through the increase of β- and γ-secretases and decrease of α-secretase, and stimulates the accumulation of Aβ. LPS induces the impairment of low-density lipoprotein receptor-related protein-1 (LRP-1), which plays a pivotal role in Aβ clearance. LPS is involved in tau phosphorylation, and accelerates the aggregation of phosphorylated tau. LPS activates the microglial TLR4, RAGE, and TREM2 receptors, inducing release of pro-inflammatory cytokines. LPS activation of the TLR4 signaling pathway and LPS entry in the brain through OMV can induce neuronal cell death. ApoER2: apolipoprotein E receptor 2; BBB: blood–brain barrier; IL-6: interleukin 6; IL-1β: interleukin 1 β; LRP-1: low-density lipoprotein receptor-related protein 1; MBP: myelin basic protein; MMP8: matrix metalloproteinase-8; MyD88: myeloid differentiation primary response 88; NF-κβ: nuclear factor kappa β; NFT: neurofibrillary tangles; NLRP1: Nod-like receptor protein 1; OMV: outer membrane vesicle; PHF: paired helical filament; RAGE: receptor for advanced glycation end products; SCFA: short-chain fatty acid; SR-B1: scavenger reception class B type 1; TLR4: Toll-like receptor 4; TNF-α: tumor necrosis factor α; TREM2: triggering receptor expressed on myeloid cells 2; TRIF: Toll/interleukin-1 receptor-domain-containing adapter-inducing interferon-β; VacA: vacuolating cytotoxin A; VCAM1: vascular cell adhesion molecules-1

Automatic matches of the figure's words to Homo sapiens gene names (unchecked): TLR4, MYD88, TREM2, VCAM1, ICAM1, MBP, LRP1
Automatic matches of the figure's words to Mus musculus gene names (unchecked): Tlr4, Myd88, Trem2, Mbp, Lrp1
